Possible Homo sapiens genes, matched automatically to the figure's text: ADA, NMB, CTSS, HEXB, ARHGDIA, ATP6V0B, MSN, FTL, HLA-B, GABARAP, GAPDH, BAD, GPR137, TMEM35B, RNASEK, YWHAB, ITGB2, ARPC2, CD58, ARPC3, TMSB4X, HCK, DDOST, HLA-DMB, HLA-DRA, BCAP31, CD59, GNS, M6PR, LY96, ALDOA

Caption: lncRNA-mRNA-nets and LncRNA-mRNA-pathway-nets of hub Genesin turquoise module. (a,b) lncRNA-mRNA-nets of turquoise module; (b) LncRNA-mRNA-pathway-nets of turquoise module. (Triangles as lncRNAs, circles as mRNAs. The size reflects the regulatory ability)
Paper: Integrated WGCNA of lncRNA-mRNA Networks Identifies Novel Hub Genes and Potential Therapeutic Agents for Liver Cirrhosis via Molecular Docking Validation. Tong Wu, et al. Int J Mol Sci. 2026 Feb;27(3). PMC12898157, F5
Pathway figure: lncRNA-mRNA-nets and LncRNA-mRNA-pathway-nets of hub Genesin turquoise module
